Organism: Bacillus subtilis (strain 168)

Member: tRNA (mnm(5)s(2)U34)-methyltransferase, gene mnmM (BSU30490), UniProt O34614, EC 2.1.1.61
  5-aminomethyl-2-thiouridine(34) in tRNA + S-adenosyl-L-methionine => 5-methylaminomethyl-2-thiouridine(34) in tRNA + S-adenosyl-L-homocysteine + H(+) [RHEA:19569] PMID:36762482
  Function: Involved in the biosynthesis of 5-methylaminomethyl-2-thiouridine (mnm(5)s(2)U) at the wobble position (U34) in tRNA (PubMed:36762482). Catalyzes the transfer of a methyl group from S-adenosyl-L-methionine to nm(5)s(2)U34 to form mnm(5)s(2)U34 (PubMed:36762482).
  Evidence for the pathway: experimental (PMID:36762482)

Pathway: tRNA modification in Bacillus subtilis (strain 168).
